Relations of Homo sapiens A2M-AS1 in Comparative Toxicogenomics Database, through Pathway Commons
Gene-to-gene relations here were derived automatically, often by joining two papers through a shared chemical. They need not mean that one gene acts on the other.

A2M-AS1 has its expression controlled by NOG [PMID 27188386].
A2M-AS1 is affected by aflatoxin B1 [PMID 27153756]; dorsomorphin [PMID 27188386]; methylmercury chloride [PMID 28001369]; triclosan [PMID 30510588]; valproic acid [PMID 24383497, 25979313, 26272509, 27188386, 29154799].